Organism: Chlorobium phaeobacteroides (strain DSM 266 / SMG 266 / 2430)

Sub-pathway: L-threonine from L-aspartate
Step 4 of 5: Homoserine kinase, gene thrB (Cpha266_2545), UniProt A1BJF6, EC 2.7.1.39
  L-homoserine + ATP = O-phospho-L-homoserine + ADP + H(+) [RHEA:13985]
  Location: Cytoplasm
  Evidence for the pathway: by sequence model

Pathway: L-threonine biosynthesis (amino-acid biosynthesis) in Chlorobium phaeobacteroides (strain DSM 266 / SMG 266 / 2430).
